Ortholog: Betapartitivirus coat protein
KEGG ortholog K27037
Symbol: s2gp1
